# diacylglycerol kinase alpha
Class: enzyme
Family: Diacylglycerol kinases
Genes: human DGKA; mouse Dgka; rat Dgka

Ligands:
BMS-502 (inhibitor, inhibition; pIC50 8.3; human; PMID 37465293)
BMS-684 (inhibitor, inhibition; pIC50 7.8; human; PMID 37465293)
compound 16 [PMID: 40916365] (inhibitor, inhibition; pIC50 9.6; human; PMID 40916365)
pasodacigib (inhibitor, inhibition; pIC50 9.3; human)